Taurine Metabolism in Saccharomyces cerevisiae
Subsystem of Szappanos2011_GeneticInteractionNetwork_YeastMetabolism (BioModels MODEL1107190000), a genome-scale metabolic model of Saccharomyces cerevisiae. It holds 1 reaction and 1 gene.

- 2 Oxoglutarate + O2 + Taurine => Aminoacetaldehyde + CO2 + H + Sulfite + Succinate in the cytosol. Taurine dioxygenase (EC 1.14.11.17), encoded by JLP1 [YLL057C].